Pathway: coenzyme A biosynthesis
Organism: Renibacterium salmoninarum (strain ATCC 33209 / DSM 20767 / JCM 11484 / NBRC 15589 / NCIMB 2235)

Class: Cofactor biosynthesis

Sub-pathway: CoA from (R)-pantothenate
Step 4 of 5: Phosphopantetheine adenylyltransferase, gene coaD (RSal33209_1778), UniProt A9WMZ3, EC 2.7.7.3
  (R)-4'-phosphopantetheine + ATP + H(+) = 3'-dephospho-CoA + diphosphate [RHEA:19801]
  Cofactors: Mg(2+)
  Location: Cytoplasm
  Function: Reversibly transfers an adenylyl group from ATP to 4'-phosphopantetheine, yielding dephospho-CoA (dPCoA) and pyrophosphate.
  Evidence for the pathway: by sequence model
